ATM/NBN (ATM/NBN (ATM/NBS1))
Signalling relations curated in SPIKE. Organism: Homo sapiens.
Recruite after DSB  to gamma H2AX-MDC1 foci 

- Complex with members: ATM, NBN
- Downstream: ATM/NBN activates (+) TP53 by phosphorylation
- Downstream: ATM/NBN activates (+) FANCD2 by phosphorylation [Girard 2002, PMID 12082606]